steroid 22S-hydroxylase
KEGG ortholog K09587
Symbol: CYP90B, DWF4
EC: 1.14.14.178

Reactions catalysed:
* 6-Oxocampestanol + Oxygen + NADPH <=> Cathasterone + NADP+ + H2O (R07430)
* Campesterol + Oxygen + [Reduced NADPH---hemoprotein reductase] <=> 22alpha-Hydroxy-campesterol + [Oxidized NADPH---hemoprotein reductase] + H2O (R07445)
* Campest-4-en-3-one + Oxygen + [Reduced NADPH---hemoprotein reductase] <=> (22S)-22-Hydroxycampest-4-en-3-one + [Oxidized NADPH---hemoprotein reductase] + H2O (R07452)
* 5alpha-Campestan-3-one + Oxygen + [Reduced NADPH---hemoprotein reductase] <=> 22alpha-Hydroxy-5alpha-campestan-3-one + [Oxidized NADPH---hemoprotein reductase] + H2O (R07453)
* Campestanol + Oxygen + [Reduced NADPH---hemoprotein reductase] <=> 6-Deoxocathasterone + [Oxidized NADPH---hemoprotein reductase] + H2O (R07454)

Pathways:
* Brassinosteroid biosynthesis (map00905)
* Metabolic pathways (map01100)
* Biosynthesis of secondary metabolites (map01110)

Modules:
* Castasterone biosynthesis, plants, campesterol => castasterone (M00371)

Functional classification:
* KEGG Orthology (KO) > Brite Hierarchies > Protein families: metabolism > Cytochrome P450
* Enzymes > 1. Oxidoreductases > 1.14  Acting on paired donors, with incorporation or reduction of molecular oxygen > 1.14.14  With reduced flavin or flavoprotein as one donor, and incorporation of one atom of oxygen into the other donor > 1.14.14.178  steroid 22S-hydroxylase
* Cytochrome P450 > Cytochrome P450, plant type > CYP90 family

Genes in model organisms:
* Arabidopsis thaliana (thale cress): DWF4
* Oryza sativa japonica (Japanese rice): CYP90B2

References:
* Choe S et al. The DWF4 gene of Arabidopsis encodes a cytochrome P450 that mediates multiple 22alpha-hydroxylation steps in brassinosteroid biosynthesis. Plant Cell 10:231-43 (1998) PMID:9490746
* Fujita S et al. Arabidopsis CYP90B1 catalyses the early C-22 hydroxylation of C27, C28 and C29 sterols. Plant J 45:765-74 (2006) doi:10.1111/j.1365-313X.2005.02639.x
